Pathway figure: Stachybotrys chartarum—A Hidden Treasure: Secondary Metabolites, Bioactivities, and Biotechnological Relevance
Paper: Stachybotrys chartarum—A Hidden Treasure: Secondary Metabolites, Bioactivities, and Biotechnological Relevance. Sabrin R. M. Ibrahim, et al. J Fungi (Basel). 2022 May;8(5):504. PMC9144806, S6

Caption: Biosynthetic pathway of bistachybotrysins F–J (78–82) [].
